Organism: Homo sapiens

Regulation collected from pathway and interaction resources:
FOXP3 (Forkhead box protein P3) regulates transcription of [this gene product] [HTRIdb; PMID 20554955]
STAT6 (Signal transducer and activator of transcription 6) regulates transcription of [this gene product] [PAZAR; PMID 21828071]

Intercellular roles and location: intracellular

Target: ZNF384
Identifier: Q8TF68
Protein name: Zinc finger protein 384